Category: hla recognition kir
Organism: Homo sapiens
Source: ICELLNET, functional category of intercellular communication
Parent category: receptor

Members (8):
- KIR2DL5A, KIR2DL5B, KIR2DS1, KIR2DS2, KIR2DS4, KIR3DL1, KIR3DL2, KIR3DS1